EC 4.2.2.1: hyaluronate lyase (BRENDA) (part 3 of 6)
Reaction: [hyaluronate]n = (4-deoxy-beta-D-gluc-4-enuronosyl)-N-acetyl-D-glucosamine-[hyaluronate]n-m-1 + 2 3-(4-deoxy-beta-D-gluc-4-enuronosyl)-N-acetyl-D-glucosamine + hyaluronate

Metals and ions:
- calcium ions do not interact with the enzyme, and its role actually is in modulating the hyaluronan conformation and not in the functional regulation of enzyme; Streptococcus agalactiae [Akhtar 2006]
- less than 20% of maximum activity in absence of metal ions; Neobacillus niacini [Kurata 2015]
- no requirement for any specific divalent ion tested; Streptococcus equi subsp. equi 4047 [Lindsay 2009]
- Ca2+; Streptococcus pneumoniae [Kelly 2001, Li 2001a, Nukui 2003]
- Ca2+ (50 mM, 111% of initial activity); Arthrobacter globiformis [Zhu 2017]
- Ca2+ (activates, bridges between enzyme and substrate); Streptococcus pneumoniae [Ponnuraj 2000]
- Ca2+ (binding modulates enzyme structure); Streptococcus pneumoniae [Li 2000]
- Ca2+ (interacts with the collagenous Gly-X-Y motif of the enzyme, activates up to 20 mM, but inhibits at higher concentrations); Streptococcus pyogenes phage H4489A [Singh 2014]
- Ca2+ (optimum concentrations are 5, 50, and 100 mM calcium ions for degradation of hyaluronan, chondroitin sulfate C, and chondroitin sulfate A, respectively); Neobacillus niacini [Kurata 2015]
- Ca2+ (required); Streptococcus pneumoniae [Zheng 2013]
- Ca2+ activates; Streptococcus agalactiae [Pritchard 2000]
- Mg2+ (weak activation); Streptococcus pyogenes phage H4489A [El-Safory 2011]
- Mn2+ (82% of the activity with Ca2+); Neobacillus niacini [Kurata 2015]
- NaCl; Streptomyces hyalurolyticus [Okorukwu 2003]
- Sr2+ (78.6% of the activity with Ca2+); Neobacillus niacini [Kurata 2015]

Activators (+):
- enzyme is induced by the presence of substrate; Streptococcus intermedius [Hynes 2000]
- the enzyme is synthesized as inactive zymogen in the cell and then secreted and activated by cleavage of the signal peptide; Streptococcus pneumoniae, Streptococcus agalactiae [Akhtar 2004]
- CD44 (intracellular hyaluronic acid degradation is predominantly mediated by Hyal-1 after incorporation of hyaluronic acid by CD44); Homo sapiens [Harada 2007]
- CD44 (without CD44 expression, Hyal-2 exists in a granular pattern, and does not show hyaluronidase activity); Homo sapiens [Harada 2007]

Inhibitors (-):
- IC50 for 1,3-diacetylbenzimidazole-2-thione is above 0.1 mM; Streptococcus pneumoniae [Rigden 2006b]
- development of structure-based 1-acylated benzimidazole-2-thiones and benzoxazole-2-thiones inhibitors, using the crystal structure of Streptococcus pneumoniae Hyal, overview. Except for N-(3-phenylpropionyl)benzoxazole-2-thione, other N-acylated benzimidazoles and benzoxazoles are just as active at pH 7.4, but not at pH 5.0. The compounds show a binding mode characterized by interactions with residues in the catalytic site and with a hydrophobic patch, overview. No inhibition by 3-hexanoylbenzo[d]oxazol-2(3H)-one. Inhibition at pH 5.0, structure-activity relationships, overview; Streptococcus agalactiae [Braun 2011]
- inhibition curves, overview; Streptococcus agalactiae [Salmen 2005]
- no inhibition and conformational change induced by NaCl; Streptococcus pneumoniae [Akhtar 2003]
- not inhibited by ascorbic acid at concentration up to 20 mM; Streptococcus equi subsp. equi 4047 [Lindsay 2009]
- poor inhibitors are alpha-D-glucoheptonic-gamma-lactone, L-gulonic-gamma-lactone, D-ribonic-gamma-lactone, and D-gluconic-gamma-lactone; Streptomyces hyalurolyticus [Okorukwu 2003]
- (13Z)-docos-13-enoic acid (strong inhibition); Streptococcus dysgalactiae [Suzuki 2002]
- (13Z)-docos-13-enoic acid (weak inhibition); Streptomyces hyalurolytics [Suzuki 2002]
- (25S)-(+)-12alpha-hydroxy-3alpha-methylcarboxyacetate-24-methyllanosta-8,24(31)-diene-26-oic acid (from Piptoporus betulinus inhibiting bacterial hyaluronate lyase, structure determination by NMR, IC50 is 0.0035 mM); Streptococcus agalactiae [Wangun 2004]
- (2E)-1-furan-2-yl-3-(4-nitrophenyl)prop-2-en-1-one IC50 at enzyme optimum pH 5.0 is 0.31 mM, and 0.16 mM at physiological pH 7.4; Streptococcus agalactiae [Botzki 2005]
- (3-chlorophenyl)(2-thioxo-1H-benzo[d]imidazol-1-yl)methanone; Streptococcus agalactiae [Braun 2011]
- (E)-3-phenyl-1-(2-thioxobenzo[d]oxazol-3(2H)-yl)prop-2-en-1-one (36% inhibition); Streptococcus agalactiae [Braun 2011]
- 1,10-phenanthroline (5 mM, 75% residual activity); Arthrobacter globiformis [Zhu 2017]
- 1,3-benzoxazole-2(3H)-thione; Streptococcus agalactiae [Braun 2011]
- 1,3-diacetyl-1H-benzo[d]imidazol-2(3H)-one (10% inhibition); Streptococcus agalactiae [Braun 2011]
- 1,3-diacetyl-benzimidazole-2-thione IC50 at enzyme optimum pH 5.0 is 0.16 mM, and 0.005 mM at physiological pH 7.4; Streptococcus agalactiae [Botzki 2005]
- 1,3-diacetylbenzimidazole-2-thione; Streptococcus agalactiae [Braun 2011]
- 1,3-dihydro-2H-benzimidazole-2-thione; Streptococcus agalactiae [Braun 2011]
- 1-(2-thioxo-1H-benzo[d]imidazol-1-yl)-3-phenylpropan-1-one; Streptococcus agalactiae [Braun 2011]
- 1-(2-thioxo-1H-benzo[d]imidazol-1-yl)butan-1-one; Streptococcus agalactiae [Braun 2011]
- 1-(2-thioxo-1H-benzo[d]imidazol-1-yl)ethanone; Streptococcus agalactiae [Braun 2011]
- 1-(2-thioxo-1H-benzo[d]imidazol-1-yl)hexan-1-one; Streptococcus agalactiae [Braun 2011]
- 1-(2-thioxo-1H-benzo[d]imidazol-1-yl)propan-1one; Streptococcus agalactiae [Braun 2011]
- 1-(2-thioxobenzo[d]oxazol-3(2H)-yl)decan-1-one; Streptococcus agalactiae [Braun 2011]
- 1-(2-thioxobenzo[d]oxazol-3(2H)-yl)ethanone; Streptococcus agalactiae [Braun 2011]
- 1-(2-thioxobenzo[d]oxazol-3(2H)-yl)hexadecan-1-one; Streptococcus agalactiae [Braun 2011]
- 1-(2-thioxobenzo[d]oxazol-3(2H)-yl)hexan-1-one; Streptococcus agalactiae [Braun 2011]
- 1-(2-thioxobenzo[d]oxazol-3(2H)-yl)propan-1-one; Streptococcus agalactiae [Braun 2011]
- 1-(3-acetyl-1,2-dihydro-2-thioxobenzo[d]imidazol-1-yl)hexan-1-one; Streptococcus agalactiae [Braun 2011]
- 1-(3-ethyl-1,2-dihydro-2-thioxobenzo[d]imidazole-1-yl)ethanone; Streptococcus agalactiae [Braun 2011]
- 1-decyl-2-(4-sulfamoyloxyphenyl)-1-indol-6-yl sulfamate; Streptococcus agalactiae [Rigden 2006b]
- 1-decyl-2-(4-sulfamoyloxyphenyl)-1H-indol-6-yl sulfamate (inhibitor fits in the enzymatic active site via interactions resembling the binding mode of the natural hyaluronan substrate); Streptococcus agalactiae [Rigden 2006b]
- 1-ethyl-1H-benzo[d]imidazole-2(3H)-thione (28% inhibition); Streptococcus agalactiae [Braun 2011]
- 2,2'-benzene-1,4-diyldiacetic acid IC50 at enzyme optimum pH 5.0 is 0.37 mM, and 0.90 mM at physiological pH 7.4; Streptococcus agalactiae [Botzki 2005]
- 2,3-Butanedione inactivation, arginine-specific reagent; Streptococcus agalactiae [Pritchard 2000]
- 2-Hydroxy-5-nitrobenzylbromide (2.5 mM, 87.4% inhibition); Neobacillus niacini [Kurata 2015]
- 2-phenoxy-1-(2-thioxobenzo[d]oxazol-3(2H)-yl)ethanone; Streptococcus agalactiae [Braun 2011]
- 2-phenyl-1-(2-thioxobenzo[d]oxazol-3(2H)-yl)ethanone; Streptococcus agalactiae [Braun 2011]
- 3-acetylbenzo[d]oxazol-2(3H)-one; Streptococcus agalactiae [Braun 2011]
- 3-cyclohexyl-1-(2-thioxobenzo[d]oxazol-3(2H)-yl)propan-1-one; Streptococcus agalactiae [Braun 2011]
- 3-ethylbenzo[d]oxazole-2(3H)-thione (17% inhibition); Streptococcus agalactiae [Braun 2011]
- 3-hexanoylbenzo[d]oxazol-2(3H)-one; Streptococcus agalactiae [Braun 2011]
- 3-phenyl-1-(2-thioxobenzo[d]oxazol-3(2H)-yl)propan-1-one; Streptococcus agalactiae [Braun 2011]
- 3alpha-acetylpolyporenic acid A (from Piptoporus betulinus inhibiting bacterial hyaluronate lyase, structure determination by NMR, IC50 is 0.040 mM); Streptococcus agalactiae [Wangun 2004]
- 4-phenyl-1-(2-thioxobenzo[d]oxazol-3(2H)-yl)butan-1-one; Streptococcus agalactiae [Braun 2011]
- Ag+; Staphylococcus aureus [Arvidson 1983]
- arachidic acid (weak inhibition); Streptococcus dysgalactiae, Streptomyces hyalurolytics [Suzuki 2002]
- behenic acid (weak inhibition); Streptococcus dysgalactiae, Streptomyces hyalurolytics [Suzuki 2002]
- benzyl 2-thioxobenzo[d]oxazol-3(2H)-carboxylate; Streptococcus agalactiae [Braun 2011]
- beta1,4-galacto-oligosaccharides (partially sulfated and non-sulfated forms, IC50 values); Streptococcus agalactiae [Salmen 2005]
- Ca2+ (interacts with the collagenous Gly-X-Y motif of the enzyme, activates up to 20 mM, but inhibits at higher concentrations, inactivation above 50 mM); Streptococcus pyogenes phage H4489A [Singh 2014]
- Ca2+ (slight inhibition by 30% unfolding of the enzyme by ion binding); Streptococcus pneumoniae [Akhtar 2003]
- Ca2+ (weak inhibition); Streptococcus pyogenes phage H4489A [El-Safory 2011]
- capric acid (weak inhibition); Streptococcus dysgalactiae, Streptomyces hyalurolytics [Suzuki 2002]
- Co2+ (complete inhibition); Streptococcus pyogenes phage H4489A [El-Safory 2011]
- Cu2+ (50 mM, no residual activity); Arthrobacter globiformis [Zhu 2017]
- Cu2+ (complete inhibition); Streptococcus pyogenes phage H4489A [El-Safory 2011]
- Cys (slight); Staphylococcus aureus [Vesterberg 1968]
- D-isoascorbic acid (strong inhibition); Streptomyces hyalurolyticus [Okorukwu 2003]
- D-saccharic-1,4-lactone (strong inhibition); Streptomyces hyalurolyticus [Okorukwu 2003]
- dehydroascorbic acid; Streptomyces hyalurolyticus [Okorukwu 2003]
- dithiothreitol (5 mM, 30% inhibition); Neobacillus niacini [Kurata 2015]
- EDTA (5 mM, 84% residual activity); Arthrobacter globiformis [Zhu 2017]
- EDTA (slight); Staphylococcus aureus [Vesterberg 1968]
- eicosadienoic acid (strong inhibition); Streptococcus dysgalactiae [Suzuki 2002]
- eicosadienoic acid (weak inhibition); Streptomyces hyalurolytics [Suzuki 2002]
- eicosanoic acid (strong inhibition); Streptococcus dysgalactiae [Suzuki 2002]
- eicosanoic acid (weak inhibition); Streptomyces hyalurolytics [Suzuki 2002]
- eicosapentaenoic acid (strong inhibition); Streptococcus dysgalactiae [Suzuki 2002]
- eicosapentaenoic acid (weak inhibition); Streptomyces hyalurolytics [Suzuki 2002]
- eicosatetraenoic acid (strong inhibition); Streptococcus dysgalactiae [Suzuki 2002]
- eicosatetraenoic acid (weak inhibition); Streptomyces hyalurolytics [Suzuki 2002]
- eicosatrienoic acid (strong inhibition); Streptococcus dysgalactiae [Suzuki 2002]
- eicosatrienoic acid (weak inhibition); Streptomyces hyalurolytics [Suzuki 2002]
- elaidic acid; Streptococcus dysgalactiae [Suzuki 2002]
- elaidic acid (weak inhibition); Streptomyces hyalurolytics [Suzuki 2002]
- guanidine hydrochloride (strong inhibition, unfolding within 1 h); Streptococcus pneumoniae [Akhtar 2003]
- guanidine isothiocyanate (strong inhibition); Streptococcus pneumoniae [Akhtar 2003]
- Hg2+; Staphylococcus aureus [Arvidson 1983]
- hyaluronate (substrate inhibition above 7.5 mg/ml); Arthrobacter globiformis [Zhu 2017]
- iodoacetate; Staphylococcus aureus [Arvidson 1983]
- iodoacetate (10 mM, complete inhibition); Staphylococcus aureus [Vesterberg 1968]
- iodoacetate (5 mM, slight inhibition); Neobacillus niacini [Kurata 2015]
- L-arginine (strong inhibition); Streptococcus pneumoniae [Akhtar 2003]
- L-arginine methyl ester (strong inhibition); Streptococcus pneumoniae [Akhtar 2003]
- L-ascorbate (noncompetitive inhibition, inhibition kinetics, overview. Residues involved in the binding of L-ascorbate are confined to HylP135-308); Streptococcus pyogenes phage H4489A [Singh 2014]
- L-ascorbic acid; Streptococcus agalactiae, Streptococcus pneumoniae [Rigden 2006b]
- L-ascorbic acid (i.e. vitamin C, reversible, competitive, one molecule binds to the active site of all 3 catalytic positions, interacts with enzyme residues R243, N290, W292, Y408, R462, R466, and N580, inhibits the invasion and spreading of the bacterium in tissues in vivo); Streptococcus pneumoniae [Li 2001a]
- L-ascorbic acid (strong inhibition); Streptomyces hyalurolyticus [Okorukwu 2003]
- L-ascorbic acid-6-hexadecanoate; Streptococcus agalactiae, Streptococcus pneumoniae [Rigden 2006b]
- lanostanoid (from Piptoporus betulinus inhibiting bacterial hyaluronate lyase, structure determination by NMR, IC50 is 0.051 mM); Streptococcus agalactiae [Wangun 2004]
- lauric acid (weak inhibition); Streptococcus dysgalactiae, Streptomyces hyalurolytics [Suzuki 2002]
- Li+ (50 mM, 68% residual activity); Arthrobacter globiformis [Zhu 2017]
- linoleic acid; Streptococcus dysgalactiae [Suzuki 2002]
- linoleic acid (weak inhibition); Streptomyces hyalurolytics [Suzuki 2002]
- linolenic acid; Streptococcus dysgalactiae [Suzuki 2002]
- linolenic acid (weak inhibition); Streptomyces hyalurolytics [Suzuki 2002]
- methyl (9Z)-octadecenoate; Streptococcus dysgalactiae [Suzuki 2002]
- methyl (9Z)-octadecenoate (weak inhibition); Streptomyces hyalurolytics [Suzuki 2002]
- methyl 2-sulfanylbenzo[d]oxazole-5-carboxylate (27% inhibition); Streptococcus agalactiae [Braun 2011]
- methyl-3-(3-phenylpropanoyl)-2,3-dihydro-2-thioxobenzo[d]oxazole-5-carboxylate; Streptococcus agalactiae [Braun 2011]
- Mg2+ (50 mM, 68% residual activity); Arthrobacter globiformis [Zhu 2017]
- Mg2+ (slight inhibition by 30% unfolding of the enzyme by ion binding); Streptococcus pneumoniae [Akhtar 2003]
- myristic acid (weak inhibition); Streptococcus dysgalactiae, Streptomyces hyalurolytics [Suzuki 2002]
- myristoleic acid; Streptococcus dysgalactiae [Suzuki 2002]
- myristoleic acid (weak inhibition); Streptomyces hyalurolytics [Suzuki 2002]
- N-(3-phenylpropionyl)-benzoxazole-2-thione; Streptococcus agalactiae [Rigden 2006b]
- N-(3-phenylpropionyl)benzoxazole-2-thione; Streptococcus agalactiae [Braun 2011]
- N-bromosuccinimide (5 mM, slight inhibition); Neobacillus niacini [Kurata 2015]
- N-ethylmaleimide (5 mM, slight inhibition); Neobacillus niacini [Kurata 2015]
- NaCl (slight inhibition, wild-type and mutant enzymes); Streptococcus pneumoniae [Nukui 2003]
- nervonic acid (strong inhibition); Streptococcus dysgalactiae [Suzuki 2002]
- nervonic acid (weak inhibition); Streptomyces hyalurolytics [Suzuki 2002]
- Ni2+ (complete inhibition); Streptococcus pyogenes phage H4489A [El-Safory 2011]
- oleic acid; Streptococcus dysgalactiae [Suzuki 2002]
- oleic acid (weak inhibition); Streptomyces hyalurolytics [Suzuki 2002]
- p-chloromercuribenzoate (5 mM, 30% inhibition); Neobacillus niacini [Kurata 2015]
- palmitic acid (weak inhibition); Streptococcus dysgalactiae, Streptomyces hyalurolytics [Suzuki 2002]
- palmitoleic acid; Streptococcus dysgalactiae [Suzuki 2002]
- palmitoleic acid (weak inhibition); Streptomyces hyalurolytics [Suzuki 2002]
- partially sulfated neomycin (the non-sulfated neomycin is not inhibitory); Streptococcus agalactiae [Salmen 2005]
- partially sulfated planteose (the non-sulfated planteose is not inhibitory, IC50 is 0.015 mM); Streptococcus agalactiae [Salmen 2005]
- partially sulfated verbascose (2 forms, the non-sulfated verbascose is not inhibitory, IC50 are 0.030 mM and 0.001 mM); Streptococcus agalactiae [Salmen 2005]
- Pb2+; Staphylococcus aureus [Arvidson 1983]
- petroselinic acid (strong inhibition); Streptococcus dysgalactiae [Suzuki 2002]
- petroselinic acid (weak inhibition); Streptomyces hyalurolytics [Suzuki 2002]
- polyporenic acid (from Piptoporus betulinus inhibiting bacterial hyaluronate lyase, structure determination by NMR, IC50 is 0.0125 mM); Streptococcus agalactiae [Wangun 2004]
- ricinoleic acid; Streptococcus dysgalactiae [Suzuki 2002]
- ricinoleic acid (weak inhibition); Streptomyces hyalurolytics [Suzuki 2002]
- saccharic acid; Streptomyces hyalurolyticus [Okorukwu 2003]
- SDS (5 mM, 4.6% residual activity); Arthrobacter globiformis [Zhu 2017]
- SDS (complete inhibition); Streptococcus pyogenes phage H4489A [El-Safory 2011]
- stearic acid (weak inhibition); Streptococcus dysgalactiae, Streptomyces hyalurolytics [Suzuki 2002]
- structure-based design of bacterial hyaluronan lyase inhibitors, combinatorial chemistry database and crystal structure, method, overview; Streptococcus agalactiae [Botzki 2005]
- sulfated 2-hydroxyphenyl monolactobioside (IC50 is 0.35 mM); Streptococcus agalactiae [Salmen 2005]
- sulfated hydroquinone galactoside (IC50 is 0.080 mM); Streptococcus agalactiae [Salmen 2005]
- Tetranitromethane inactivation, tyrosine-specific reagent; Streptococcus agalactiae [Pritchard 2000]
- Triton X-100 (weak inhibition); Streptococcus pyogenes phage H4489A [El-Safory 2011]
- Tween 80 (5 mM, 84% residual activity); Arthrobacter globiformis [Zhu 2017]
- Tween 80 (weak inhibition); Streptococcus pyogenes phage H4489A [El-Safory 2011]
- vaccenic acid (strong inhibition); Streptococcus dysgalactiae [Suzuki 2002]
- vaccenic acid (weak inhibition); Streptomyces hyalurolytics [Suzuki 2002]
- Zn2+; Staphylococcus aureus [Arvidson 1983]
- Zn2+ (strong inhibition); Streptococcus pyogenes phage H4489A [El-Safory 2011]

IC50:
- 0.0001 mM for 1,3-diacetyl-1H-benzo[d]imidazol-2(3H)-one (pH 7.4, temperature not specified in the publication); Streptococcus agalactiae [Braun 2011]
- 0.0035 mM for (25S)-(+)-12alpha-hydroxy-3alpha-methylcarboxyacetate-24-methyllanosta-8,24(31)-diene-26-oic acid (from Piptoporus betulinus inhibiting bacterial hyaluronate lyase, structure determination by NMR, IC50 is 0.0035 mM); Streptococcus agalactiae [Wangun 2004]
- 0.0042 mM for L-ascorbic acid-6-hexadecanoate (pH 5.0); Streptococcus agalactiae [Rigden 2006b]
- 0.005 mM for 1,3-diacetylbenzimidazole-2-thione (pH 7.4, temperature not specified in the publication); Streptococcus agalactiae [Braun 2011]
- 0.011 mM for 1-decyl-2-(4-sulfamoyloxyphenyl)-1-indol-6-yl sulfamate (pH 5.0); Streptococcus agalactiae [Rigden 2006b]
- 0.012 mM for 1-(3-acetyl-1,2-dihydro-2-thioxobenzo[d]imidazol-1-yl)hexan-1-one (pH 7.4, temperature not specified in the publication); Streptococcus agalactiae [Braun 2011]
- 0.0125 mM for polyporenic acid (from Piptoporus betulinus inhibiting bacterial hyaluronate lyase, structure determination by NMR, IC50 is 0.0125 mM); Streptococcus agalactiae [Wangun 2004]
- 0.015 mM for N-(3-phenylpropionyl)-benzoxazole-2-thione (pH 5.0); Streptococcus agalactiae [Rigden 2006b]
- 0.015 mM for N-(3-phenylpropionyl)benzoxazole-2-thione (pH 5.0, 37°C); Streptococcus agalactiae [Braun 2011]
- 0.015 mM for partially sulfated planteose (the non-sulfated planteose is not inhibitory, IC50 is 0.015 mM); Streptococcus agalactiae [Salmen 2005]
- 0.016 mM for 1-(2-thioxo-1H-benzo[d]imidazol-1-yl)hexan-1-one (pH 7.4, 37°C); Streptococcus agalactiae [Braun 2011]
- 0.017 mM for 1-(2-thioxo-1H-benzo[d]imidazol-1-yl)ethanone (pH 7.4, 37°C); Streptococcus agalactiae [Braun 2011]
- 0.017 mM for 1-(2-thioxobenzo[d]oxazol-3(2H)-yl)hexadecan-1-one (pH 7.4, 37°C); Streptococcus agalactiae [Braun 2011]
- 0.019 mM for 1-(3-ethyl-1,2-dihydro-2-thioxobenzo[d]imidazole-1-yl)ethanone (pH 7.4, temperature not specified in the publication); Streptococcus agalactiae [Braun 2011]
- 0.019 mM for 4-phenyl-1-(2-thioxobenzo[d]oxazol-3(2H)-yl)butan-1-one (pH 7.4, 37°C); Streptococcus agalactiae [Braun 2011]
- 0.02 mM for 1-(2-thioxo-1H-benzo[d]imidazol-1-yl)butan-1-one (pH 7.4, 37°C); Streptococcus agalactiae [Braun 2011]
- 0.02 mM for 3-cyclohexyl-1-(2-thioxobenzo[d]oxazol-3(2H)-yl)propan-1-one (pH 7.4, 37°C); Streptococcus agalactiae [Braun 2011]
- 0.021 mM for methyl-3-(3-phenylpropanoyl)-2,3-dihydro-2-thioxobenzo[d]oxazole-5-carboxylate (pH 7.4, 37°C); Streptococcus agalactiae [Braun 2011]
- 0.024 mM for 3-phenyl-1-(2-thioxobenzo[d]oxazol-3(2H)-yl)propan-1-one (pH 7.4, 37°C); Streptococcus agalactiae [Braun 2011]
- 0.024 mM for N-(3-phenylpropionyl)benzoxazole-2-thione (pH 7.4, 37°C); Streptococcus agalactiae [Braun 2011]
- 0.025 mM for 1-(2-thioxobenzo[d]oxazol-3(2H)-yl)decan-1-one (pH 7.4, 37°C); Streptococcus agalactiae [Braun 2011]
- 0.026 mM for 1-(2-thioxo-1H-benzo[d]imidazol-1-yl)propan-1one (pH 7.4, 37°C); Streptococcus agalactiae [Braun 2011]
- 0.029 mM for 1-(2-thioxo-1H-benzo[d]imidazol-1-yl)-3-phenylpropan-1-one (pH 7.4, 37°C); Streptococcus agalactiae [Braun 2011]
- 0.029 mM for 1-(2-thioxobenzo[d]oxazol-3(2H)-yl)hexan-1-one (pH 7.4, 37°C); Streptococcus agalactiae [Braun 2011]
- 0.03 mM for partially sulfated verbascose (2 forms, the non-sulfated verbascose is not inhibitory, IC50 are 0.030 mM and 0.001 mM); Streptococcus agalactiae [Salmen 2005]
- 0.04 mM for 3alpha-acetylpolyporenic acid A (from Piptoporus betulinus inhibiting bacterial hyaluronate lyase, structure determination by NMR, IC50 is 0.040 mM); Streptococcus agalactiae [Wangun 2004]
- 0.042 mM for 1-(2-thioxobenzo[d]oxazol-3(2H)-yl)ethanone (pH 7.4, 37°C); Streptococcus agalactiae [Braun 2011]
- 0.048 mM for 1-(2-thioxobenzo[d]oxazol-3(2H)-yl)propan-1-one (pH 7.4, 37°C); Streptococcus agalactiae [Braun 2011]
- 0.051 mM for lanostanoid (from Piptoporus betulinus inhibiting bacterial hyaluronate lyase, structure determination by NMR, IC50 is 0.051 mM); Streptococcus agalactiae [Wangun 2004]
- 0.062 mM for 2-phenoxy-1-(2-thioxobenzo[d]oxazol-3(2H)-yl)ethanone (pH 7.4, 37°C); Streptococcus agalactiae [Braun 2011]
- 0.069 mM for 2-phenyl-1-(2-thioxobenzo[d]oxazol-3(2H)-yl)ethanone (pH 7.4, 37°C); Streptococcus agalactiae [Braun 2011]
- 0.07 mM for (3-chlorophenyl)(2-thioxo-1H-benzo[d]imidazol-1-yl)methanone (pH 7.4, 37°C); Streptococcus agalactiae [Braun 2011]
- 0.08 mM for sulfated hydroquinone galactoside (IC50 is 0.080 mM); Streptococcus agalactiae [Salmen 2005]
- 0.1 mM for L-ascorbic acid-6-hexadecanoate (pH 5.0); Streptococcus pneumoniae [Rigden 2006b]
- 0.35 mM for sulfated 2-hydroxyphenyl monolactobioside (IC50 is 0.35 mM); Streptococcus agalactiae [Salmen 2005]
- 0.556 mM for benzyl 2-thioxobenzo[d]oxazol-3(2H)-carboxylate (pH 7.4, 37°C); Streptococcus agalactiae [Braun 2011]
- 0.7 mM for L-ascorbate (pH 6.0, 25°C, recombinant wild-type enzyme); Streptococcus pyogenes phage H4489A [Singh 2014]
- 1.45 mM for 3-acetylbenzo[d]oxazol-2(3H)-one (pH 7.4, 37°C); Streptococcus agalactiae [Braun 2011]
- 1.86 mM for 1,3-dihydro-2H-benzimidazole-2-thione (pH 7.4, 37°C); Streptococcus agalactiae [Braun 2011]
- 2.54 mM for 1,3-benzoxazole-2(3H)-thione (pH 7.4, 37°C); Streptococcus agalactiae [Braun 2011]
- 34.8 mM for L-ascorbic acid (pH 5.0); Streptococcus pneumoniae [Rigden 2006b]
- 6.1 mM for L-ascorbic acid (pH 5.0); Streptococcus agalactiae [Rigden 2006b]

KM:
- Km-values of C-terminal domain swapped chimeras of SpnHL and SagHL, modified enzyme SpnHLv/SagHLv (where the size of linker connecting the alpha-domain to C-terminal domain is enlarged by two amino acid); Streptococcus pneumoniae [Akhtar 2007]
- Michaelis-Menten kinetics; Streptococcus pyogenes phage H4489A [Singh 2014]
- kinetic mechanism; Streptococcus agalactiae [Kuehn 2004]
- kinetic mechanism, kinetics, pH 6.0, 22°C; Streptococcus pneumoniae [Kelly 2001]
- kinetics; Streptococcus pneumoniae [Nukui 2003]
- 0.00057 mM for hyaluronan (pH 6.0, 37°C); Streptococcus equi subsp. zooepidemicus [Sun 2015]
- 0.05 mM for hyaluronan (recombinant mutant N349A, pH 6.0, 22°C); Streptococcus pneumoniae [Kelly 2001]
- 0.08 mM for hyaluronan (mutant F343V, pH 6.0, 37°C); Streptococcus pneumoniae [Nukui 2003]
- 0.08 mM for hyaluronan hexasaccharide (recombinant wild-type enzyme, pH 6.0, 22°C); Streptococcus pneumoniae [Kelly 2001]
- 0.09 mM for hyaluronan (wild-type enzyme, pH 6.0, 37°C); Streptococcus pneumoniae [Nukui 2003]
- 0.12 mM for hyaluronan (recombinant wild-type enzyme and mutant Y408F, pH 6.0, 22°C); Streptococcus pneumoniae [Kelly 2001]
- 0.17 mM for hyaluronan (recombinant mutantR243V, pH 6.0, 22°C); Streptococcus pneumoniae [Kelly 2001]
- 0.285 mM for hyaluronic acid (pH 6.0, 25°C, recombinant wild-type enzyme); Streptococcus pyogenes phage H4489A [Singh 2014]
- 0.305 mM for hyaluronic acid (pH 6.0, 25°C, recombinant mutant Y298F); Streptococcus pyogenes phage H4489A [Singh 2014]
- 0.373 mM for hyaluronic acid (pH 6.0, 25°C, recombinant mutant Q295E); Streptococcus pyogenes phage H4489A [Singh 2014]
- 0.38 mM for hyaluronate; Streptococcus sp. [Hill 1976]
- 0.44 mM for hyaluronate (pH 5.5, 37°C, recombinant enzyme); Streptococcus pyogenes phage H4489A [El-Safory 2011]
- 0.6 mM for hyaluronan (mutant W292A, pH 6.0, 37°C); Streptococcus pneumoniae [Nukui 2003]
- 0.71 mM for hyaluronic acid (concentration expressed as the concentration of its disaccharide unit (equivalent to 0.29 mg/ml)); Streptococcus equi subsp. equi 4047 [Lindsay 2009]
- 0.99 mM for hyaluronan (recombinant mutants H399A and N580A, pH 6.0, 22°C); Streptococcus pneumoniae [Kelly 2001]
- 3.8 mM for hyaluronan (mutant W292A/F343V, pH 6.0, 37°C); Streptococcus pneumoniae [Nukui 2003]
- for hyaluronate (Km value 0.11 mg/ml, pH 6.5, 37°C); Arthrobacter globiformis [Zhu 2017]

kcat:
- turnover numbers of C-terminal domain swapped chimeras of SpnHL and SagHL, modified enzyme SpnHLv/SagHLv (where the size of linker connecting the alpha-domain to C-terminal domain is enlarged by two amino acid); Streptococcus pneumoniae [Akhtar 2007]
- 2.76 s-1 for hyaluronic acid (pH 6.0, 25°C, recombinant mutant Q295E); Streptococcus pyogenes phage H4489A [Singh 2014]
- 4.29 s-1 for hyaluronic acid (pH 6.0, 25°C, recombinant mutant Y298F); Streptococcus pyogenes phage H4489A [Singh 2014]
- 4.9 s-1 for hyaluronan (recombinant enzyme, pH 6.0, 30°C); Streptococcus pyogenes phage H4489A [Baker 2002]
- 5.65 s-1 for hyaluronic acid (pH 6.0, 25°C, recombinant wild-type enzyme); Streptococcus pyogenes phage H4489A [Singh 2014]
- 7.61 s-1 for hyaluronic acid; Streptococcus equi subsp. equi 4047 [Lindsay 2009]
- for chondroitin sulfate (after 14 h at pH 5.0 (fibrillar film formation) 20% activity (100% activity at pH 7.0, 0 h, with hyaluronic acid)); Streptococcus pyogenes phage H10403 [Mishra 2009]
- for hyaluronic acid (after 15 h at pH 5.0 (fibrillar film formation) 68% activity (100% activity at pH 7.0, 0 h, with hyaluronic acid)); Streptococcus pyogenes phage H10403 [Mishra 2009]

References:
[Hill 1976] Hill, J. Purification and properties of streptococcal hyaluronate lyase (1976), Infect. Immun., 14, 726-735.
[Vesterberg 1968] Vesterberg, O. Studies on extracellular proteins from Staphylococcus aureus. 3. Investigations on the heterogeneity of hyaluronate lyase using the method of isoelectric focusing (1968), Biochim. Biophys. Acta, 168, 218-227.
[Arvidson 1983] Arvidson, S.O. Extracellular enzymes from Staphylococcus aureus (1983), Staphylococci and Staphylococcal infections (Easmon, C. S. F. ; Adlam, C. , ed. ), 2, 745-808.
[Suzuki 2002] Suzuki, K.; Terasaki, Y.; Uyeda, M. Inhibition of hyaluronidases and chondroitinases by fatty acids (2002), J. Enzyme Inhib. Med. Chem., 17, 183-186.
[Okorukwu 2003] Okorukwu, O.; Vercruysse, K.P. Effects of ascorbic acid and analogs on the activity of testicular hyaluronidase and hyaluronan lyase on hyaluronan (2003), J. Enzyme Inhib. Med. Chem., 18, 377-382.
[Baker 2002] Baker, J.R.; Dong, S.; Pritchard, D.G. The hyaluronan lyase of Streptococcus pyogenes bacteriophage H4489A (2002), Biochem. J., 365, 317-322.
[Li 2000] Li, S.; Kelly, S.J.; Lamani, E.; Ferraroni, M.; Jedrzejas, M.J. Structural basis of hyaluronan degradation by Streptococcus pneumoniae hyaluronate lyase (2000), EMBO J., 19, 1228-1240.
[Hynes 2000] Hynes, W.L.; Walton, S.L. Hyaluronidases of Gram-positive bacteria (2000), FEMS Microbiol. Lett., 183, 201-207.
[Kelly 2001] Kelly, S.J.; Taylor, K.B.; Li, S.; Jedrzejas, M.J. Kinetic properties of Streptococcus pneumoniae hyaluronate lyase (2001), Glycobiology, 11, 297-304.
[Li 2001a] Li, S.; Taylor, K.B.; Kelly, S.J.; Jedrzejas, M.J. Vitamin C inhibits the enzymatic activity of Streptococcus pneumoniae hyaluronate lyase (2001), J. Biol. Chem., 276, 15125-15130.
[Akhtar 2003] Akhtar, M.S.; Bhakuni, V. Streptococcus pneumoniae hyaluronate lyase contains two non-cooperative independent folding/unfolding structural domains: characterization of functional domain and inhibitors of enzyme (2003), J. Biol. Chem., 278, 25509-25516.
[Nukui 2003] Nukui, M.; Taylor, K.B.; McPherson, D.T.; Shigenaga, M.K.; Jedrzejas, M.J. The function of hydrophobic residues in the catalytic cleft of Streptococcus pneumoniae hyaluronate lyase. Kinetic characterization of mutant enzyme forms (2003), J. Biol. Chem., 278, 3079-3088.
[Ponnuraj 2000] Ponnuraj, K.; Jedrzejas, M.J. Mechanism of hyaluronan binding and degradation: structure of Streptococcus pneumoniae hyaluronate lyase in complex with hyaluronic acid disaccharide at 1.7 A resolution (2000), J. Mol. Biol., 299, 885-895.
[Pritchard 2000] Pritchard, D.G.; Trent, J.O.; Zhang, P.; Egan, M.L.; Baker, J.R. Characterization of the active site of group B streptococcal hyaluronan lyase (2000), Proteins Struct. Funct. Genet., 40, 126-134.
[Kuehn 2004] Kuehn, A.V.; Ozegowski, J.H.; Peschel, G.; Neubert, R.H. Complementary exploration of the action pattern of hyaluronate lyase from Streptococcus agalactiae using capillary electrophoresis, gel-permeation chromatography and viscosimetric measurements (2004), Carbohydr. Res., 339, 2541-2547.
[Akhtar 2004] Akhtar, M.S.; Bhakuni, V. Streptococcus pneumoniae hyaluronate lyase: an overview (2004), Curr. Sci., 86, 285-295.
[Wangun 2004] Wangun, H.V.K.; Berg, A.; Hertel, W.; Nkengfack, A.E.; Hertweck, C. Anti-inflammatory and anti-hyaluronate lyase activities of lanostanoids from Piptoporus betulinus (2004), J. Antibiot., 57, 755-758.
[Salmen 2005] Salmen, S.; Hoechstetter, J.; Kaesbauer, C.; Paper, D.H.; Bernhardt, G.; Buschauer, A. Sulphated oligosaccharides as inhibitors of hyaluronidases from bovine testis, bee venom and Streptococcus agalactiae (2005), Planta Med., 71, 727-732.
[Botzki 2005] Botzki, A.; Salmen, S.; Bernhardt, G.; Buschauer, A.; Dove, S. Structure-based design of bacterial hyaluronan lyase inhibitors (2005), QSAR Comb. Sci., 24, 458-469.
[Akhtar 2007] Akhtar, M.S.; Bhakuni, V. Role of ionic interactions and linker in the domain interaction and modulation of functional activity of hyaluronate lyases (2007), Biochem. Biophys. Res. Commun., 353, 286-292.
[Rigden 2006b] Rigden, D.J.; Botzki, A.; Nukui, M.; Mewbourne, R.B.; Lamani, E.; Braun, S.; von Angerer, E.; Bernhardt, G.; Dove, S.; Buschauer, A.; Jedrzejas, M.J. Design of new benzoxazole-2-thione-derived inhibitors of Streptococcus pneumoniae hyaluronan lyase: structure of a complex with a 2-phenylindole (2006), Glycobiology, 16, 757-765.
[Akhtar 2006] Akhtar, M.S.; Krishnan, M.Y.; Bhakuni, V. Insights into the mechanism of action of hyaluronate lyase: role of C-terminal domain and Ca2+ in the functional regulation of enzyme (2006), J. Biol. Chem., 281, 28336-28344.
[Harada 2007] Harada, H.; Takahashi, M. CD44-dependent intracellular and extracellular catabolism of hyaluronic acid by hyaluronidase-1 and -2 (2007), J. Biol. Chem., 282, 5597-5607.
[Mishra 2009] Mishra, P.; Bhakuni, V. Self-assembly of bacteriophage-associated hyaluronate lyase (HYLP2) into an enzymatically active fibrillar film (2009), J. Biol. Chem., 284, 5240-5249.
[Lindsay 2009] Lindsay, A.M.; Zhang, M.; Mitchell, Z.; Holden, M.T.; Waller, A.S.; Sutcliffe, I.C.; Black, G.W. The Streptococcus equi prophage-encoded protein SEQ2045 is a hyaluronan-specific hyaluronate lyase that is produced during equine infection (2009), Microbiology, 155, 443-449.
[El-Safory 2011] El-Safory, N.; Lee, G.; Lee, C. Characterization of hyaluronate lyase from Streptococcus pyogenes bacteriophage H4489A (2011), Carbohydr. Polym., 84, 1182-1191.
[Braun 2011] Braun, S.; Botzki, A.; Salmen, S.; Textor, C.; Bernhardt, G.; Dove, S.; Buschauer, A. Design of benzimidazole- and benzoxazole-2-thione derivatives as inhibitors of bacterial hyaluronan lyase (2011), Eur. J. Med. Chem., 46, 4419-4429.
[Singh 2014] Singh, S.K.; Malhotra, S.; Akhtar, M.S. Characterization of hyaluronic acid specific hyaluronate lyase (HylP) from Streptococcus pyogenes (2014), Biochimie, 102, 203-210.
[Zheng 2013] Zheng, M.; Xu, D. Catalytic mechanism of hyaluronate lyase from Spectrococcus pneumonia: quantum mechanical/molecular mechanical and density functional theory studies (2013), J. Phys. Chem. B, 117, 10161-10172.
[Zhu 2017] Zhu, C.; Zhang, J.; Li, L.; Zhang, J.; Jiang, Y.; Shen, Z.; Guan, H.; Jiang, X. Purification and characterization of hyaluronate lyase from Arthrobacter globiformis A152 (2017), Appl. Biochem. Biotechnol., 182, 216-228 .
[Sun 2015] Sun, X.; Wang, Z.; Bi, Y.; Wang, Y.; Liu, H. Genetic and functional characterization of the hyaluronate lyase HylB and the beta-N-acetylglucosaminidase HylZ in Streptococcus zooepidemicus (2015), Curr. Microbiol., 70, 35-42 .
[Kurata 2015] Kurata, A.; Matsumoto, M.; Kobayashi, T.; Deguchi, S.; Kishimoto, N. Hyaluronate lyase of a deep-sea Bacillus niacini (2015), Mar. Biotechnol., 17, 277-284 .